Pathway figure: Proposed biosynthetic pathway of the unique arylamine-containing polyamide of 3
Paper: The Biosynthesis of Capuramycin-type Antibiotics. Wenlong Cai, et al. J Biol Chem. 2015 May 29;290(22):13710-13724. PMC4447950, F11
